RHEA:11552: acetylalkylglycerol acetylhydrolase

Enzyme classification: EC 3.1.1.71, acetylalkylglycerol acetylhydrolase
Equation: a 1-O-alkyl-2-acetyl-sn-glycerol + H2O = a 1-O-alkyl-sn-glycerol + acetate + H(+)
Left side:
- a 1-O-alkyl-2-acetyl-sn-glycerol [1-alkyl-2-acetyl-sn-glycerol]: CHEBI:16291; formula C5H9O4R, charge 0; SMILES *OC[C@H](CO)OC(C)=O
- H2O [water]: CHEBI:15377; formula H2O, charge 0; SMILES O
Right side:
- a 1-O-alkyl-sn-glycerol [1-O-alkyl-sn-glycerol]: CHEBI:15850; formula C3H7O3R, charge 0; SMILES *OC[C@@H](O)CO
- acetate: CHEBI:30089; formula C2H3O2, charge -1; SMILES CC(=O)[O-]
- H(+) [hydron]: CHEBI:15378; formula H, charge 1; SMILES [H+]
Reaction SMILES (left to right): *OC[C@H](CO)OC(C)=O.[H]O[H]>>*OC[C@@H](O)CO.CC(=O)[O-].[H+]
Status: approved, chemically balanced.
Gene Ontology function: GO:0047378 acetylalkylglycerol acetylhydrolase activity
Cross-references: MetaCyc 3.1.1.71-RXN; KEGG R04043
General form of 1 reaction(s):
- 1-O-hexadecyl-2-acetyl-sn-glycerol + H2O = 1-O-hexadecyl-sn-glycerol + acetate + H(+) (RHEA:38563)

Enzymes curated in Swiss-Prot (5 proteins, 5 organisms):
- Homo sapiens (Human): NCEH1, Neutral cholesterol ester hydrolase 1 (Q6PIU2; physiological direction left-to-right; experimental; PMID:17052608)
- Mus musculus (Mouse): Nceh1, Neutral cholesterol ester hydrolase 1 (Q8BLF1; physiological direction left-to-right; experimental; PMID:20625037)
- Bos taurus (Bovine): NCEH1, Neutral cholesterol ester hydrolase 1 (Q1JQE6; physiological direction left-to-right; by similarity)
- Pongo abelii (Sumatran orangutan) (Pongo pygmaeus abelii): NCEH1, Neutral cholesterol ester hydrolase 1 (Q5R8Y5; physiological direction left-to-right; by similarity)
- Rattus norvegicus (Rat): Nceh1, Neutral cholesterol ester hydrolase 1 (B2GV54; physiological direction left-to-right; by similarity)

Literature: PMID:17052608, PMID:20625037, PMID:2302414
